Glycine biosynthesis in Anaplasma marginale (strain St. Maries)

Class: Amino-acid biosynthesis

Sub-pathway: glycine from L-serine
Step 1 of 1: Serine hydroxymethyltransferase, gene glyA (AM164), UniProt Q5PBM8, EC 2.1.2.1
  (6R)-5,10-methylene-5,6,7,8-tetrahydrofolate + glycine + H2O = (6S)-5,6,7,8-tetrahydrofolate + L-serine [RHEA:15481]
  Cofactors: pyridoxal 5'-phosphate
  Location: Cytoplasm
  Evidence for the pathway: by sequence model
